MNXR162328: Metabolism (Formation/Degradation) of ProArgCys

Reaction: L-proline + L-cysteine + L-arginine = Prolyl-Arginyl-Cysteine + 2 H2O
Mass and charge balanced.
Compounds:
- L-proline (MNXM114; chebi:60039), C5H9NO2, charge 0, SMILES O=C([O-])[C@@H]1CCC[NH2+]1
- L-cysteine (MNXM738068; chebi:35235), C3H7NO2S, charge 0, SMILES [NH3+][C@@H](CS)C(=O)[O-]
- L-arginine (MNXM739527; chebi:32682), C6H15N4O2, charge 1, SMILES NC(=[NH2+])NCCC[C@H]([NH3+])C(=O)[O-]
- Prolyl-Arginyl-Cysteine (MNXM744849; biggM:proargcys), C14H27N6O4S, charge 1, SMILES NC(=[NH2+])NCCC[C@H](NC(=O)C1CCCN1)C(=O)N[C@H](CS)C(=O)O
- H2O (WATER; mnx:WATER), H2O, charge 0, SMILES [H]O[H]

The same reaction in each source database:
- BiGG PROARGCYSr (Metabolism (Formation/Degradation) of ProArgCys): L-Arginine + L-Cysteine + L-Proline = 2 H2O H2O + Prolyl-Arginyl-Cysteine
- VMH PROARGCYSr: 2 Water + Prolyl-Arginyl-Cysteine => L-cysteine + L-arginine + L-proline
